Population dynamics of immune responses to persistent viruses (CellML model, repository ModelEngineering/ExplorerSB)

Publication: PMID 8600540

This model has been built with the differential expressions in Nowak's 1996 paper for population dynamics of immune responses to persistent viruses and is known to run in PCEnv and COR. The units have been checked and they are consistent. This particular CellML model is the 1st model out of the 3 outlined in the paper. Note that the figures in the paper display the logged varibale values, and also certain parameters are unspecified and are left for the modeller to decide. Current parameterization portrays the interaction of uninfected cells x, infected cells y, and free virus particles v (model 1).
Abstract: Mathematical models, which are based on a firm understanding of biological interactions, can provide nonintuitive insights into the dynamics of host responses to infectious agents and can suggest new avenues for experimentation. Here, a simple mathematical approach is developed to explore the relation between antiviral immune responses, virus load, and virus diversity. The model results are compared to data on cytotoxic T cell responses and viral diversity in infections with the human T cell leukemia virus (HTLV-1) and the human immunodeficiency virus (HIV-1).
Population dynamics of immune responses to persistent viruses, Nowak, MA and Bangham, CR, 1996, Science , 272, 74-79 PubMed ID: 8600540

Component uninfected
  values: lambda = 1 first order rate constant, d = 0.01 first order rate constant, x = 100
  d(x)/dtime = lambda - d * x - beta * x * v
Component infected
  values: beta = 0.05 first order rate constant, a = 0.5 first order rate constant, y = 0
  d(y)/dtime = beta * x * v - a * y
Component virus
  values: k = 1 first order rate constant, u = 1 first order rate constant, v = 5
  d(v)/dtime = k * y - u * v